Compound: Zineb
KEGG compound C15232

Properties
Formula: C4H6N2S4. Zn
Exact mass: 273.8705
Mol weight: 275.75

Classification
Endocrine disrupting compounds > Pesticides and herbicides > Dithiocarbamate pesticides
Pesticides > Pesticides > Fungicides > Dithiocarbamate fungicides

Cross-references
CAS: 12122-67-7
PubChem: 17396229
ChEBI: 52498
J-GLOBAL: J23.430C
